Regulog: CggR - Staphylococcaceae
Species: Staphylococcaceae
Database: RegPrecise 3
Biological process: Glycolysis
Effector: Fructose-1,6-diphosphate
Regulator family: SorC
Regulator type: Transcription factor
Regulation mode: repressor
Genomes: Staphylococcus aureus subsp. aureus N315 (6 genes); Staphylococcus epidermidis ATCC 12228 (6 genes); Staphylococcus haemolyticus JCSC1435 (6 genes); Staphylococcus saprophyticus subsp. saprophyticus ATCC 15305 (6 genes); Staphylococcus carnosus subsp. carnosus TM300 (6 genes); Macrococcus caseolyticus JCSC5402 (6 genes); Staphylococcus capitis SK14 (6 genes)
Most common sites: TTTTGTCCCAGGTGGGACTTAA, TTTTGTCCCACGCGGGACTTAA, TTTTGTCCCGCGCGGGACACAA, TTTTGTCCTGCTAGGGACGTAA, TTTTGTCCCACCCGGGACTTAA, TTTTGACCCGAGTGGGACGAAT

Regulated gene orthologs, most conserved first:
- cggR (Transcriptional regulator of central glycolytic gene, SorC family): 7 of 7 genomes (SA0726, SE0556, SH2114, SSP1917, Sca_0423, MCCL_0520, STACA0001_0256)
- gap (NAD-dependent glyceraldehyde-3-phosphate dehydrogenase (EC 1.2.1.12)): 7 of 7 genomes (SA0727, SE0557, SH2113, SSP1916, Sca_0424, MCCL_0521, STACA0001_0255)
- pgk (Phosphoglycerate kinase (EC 2.7.2.3)): 7 of 7 genomes (SA0728, SE0558, SH2112, SSP1915, Sca_0425, MCCL_0522, STACA0001_0254)
- tpiA (Triosephosphate isomerase (EC 5.3.1.1)): 7 of 7 genomes (SA0729, SE0559, SH2111, SSP1914, Sca_0426, MCCL_0523, STACA0001_0253)
- pgm (2,3-bisphosphoglycerate-independent phosphoglycerate mutase (EC 5.4.2.1)): 7 of 7 genomes (SA0730, SE0560, SH2110, SSP1913, Sca_0427, MCCL_0524, STACA0001_0252)
- eno (Enolase (EC 4.2.1.11)): 7 of 7 genomes (SA0731, SE0561, SH2109, SSP1912, Sca_0428, MCCL_0525, STACA0001_0251)
